ModelSEED biochemistry: EC 3.1.1 (part 1 of 4)

469 reactions.

retinyl-palmitate palmitohydrolase (rxn01702): H2O + Retinol palmitate <=> H+ + Palmitate + Retinol. EC 3.1.1.-, 3.1.1.1, 3.1.1.21; dG'0 3.6 +/- 0.0 kcal/mol (openTECR); KEGG R02368; MetaCyc 3.1.1.64-RXN; Rhea 13933, 13934, 13935, 13936; also called all-trans-retinyl-palmitate acylhydrolase; all-trans-retinyl-palmitate hydrolase
epsilon-Caprolactone lactonohydrolase (rxn02663): H2O + 2-Oxepanone => H+ + 6-Hydroxyhexanoate. EC 3.1.1.-, 3.1.1.17; KEGG R03751; MetaCyc 6-HEXANOLIDE-HYDROLYSIS-RXN; Rhea 69048, 69049, 69050, 69051; also called 6-hexanolide hydrolysis
R05420 (rxn03720): H2O + 4-Sulfolactone => H+ + Sulfite + Maleylacetate. EC 3.1.1.-, 3.1.1.92; KEGG R05420; MetaCyc RXN-9733; Rhea 33711, 33712, 33713, 33714; also called 4-sulfomuconolactone sulfohydrolase
R06729 (rxn04560): H2O + Methyl ecgonine <=> H+ + Methanol + Ecgonine. EC 3.1.1.-; KEGG R06729
aryl-ester hydrolase (rxn04702): H2O + 4-Hydroxyphenylacetate <=> Acetate + Quinol. EC 3.1.1.-, 3.1.1.2; dG'0 2.2 +/- 0.6 kcal/mol (eQuilibrator); KEGG R06893; MetaCyc RXN-13126; also called 4-hydroxyphenylacetate esterase; 4-hydroxyphenylacetate hydrolase
R07677 (rxn07492): H2O + L-Ascorbate 6-phosphate <=> 3-keto-L-gulonate-6-phosphate. EC 3.1.1.-; KEGG R07677; MetaCyc RXN0-5214; BiGG ASCBPL; also called L-ascorbate 6-phosphate lactonase
R07680 (rxn07495): H2O + L-Galactono-1,4-lactone => H+ + L-Galactonate. EC 3.1.1.-; dG'0 -5.9 +/- 0.6 kcal/mol (eQuilibrator); KEGG R07680; MetaCyc RXN-11152; also called galactonolactonase
Isoamyl acetate-hydrolyzing esterase (rxn13215): H2O + Isoamyl acetate => Acetate + H+ + Isoamyl alcohol. EC 3.1.1.M7; dG'0 -7.3 +/- 0.6 kcal/mol (eQuilibrator); MetaCyc RXN-19385; BiGG ACHLE1; Rhea 60436, 60437, 60438, 60439
cardiolipin acylhydrolase (rxn15906): H2O + Cardiolipin <=> Fatty acid + Monolysocardiolipin. EC 3.1.1.-; KEGG R09038
R09105 (rxn15970): H2O + 4-Hydroxyphenyl-4-hydroxybenzoate => H+ + 4-Hydroxybenzoate + Quinol. EC 3.1.1.-; dG'0 -11.8 +/- 0.8 kcal/mol (eQuilibrator); KEGG R09105
R09226 (rxn16088): 4-Methyl-3-oxoadipate => H2O + 4-Methyl-3-oxoadipate-enol-lactone. EC 3.1.1.-, 3.1.1.24; KEGG R09226; MetaCyc RXN-10083
prenylcycteine methylesterase (rxn16687): H+ + Methanol + Protein C-terminal S-farnesyl-L-cysteine <=> H2O + Protein C-terminal S-farnesyl-L-cysteine methyl ester. EC 3.1.1.-; KEGG R09846; also called RXN-8409
RXN-10840.c (rxn21151): H2O + N-acetyl-PTT <=> Acetate + Bialaphos. EC 3.1.1.-; MetaCyc RXN-10840
heparan sulfate N-deacetylase (rxn21941): H2O + Heparan-NAc-Glc <=> Acetate + HEPARIN-GLUCOSAMINE. EC 3.1.1.-; MetaCyc RXN-11557; not balanced as written (MI:C:56/H:85/N:3/O:47/R:1|CI:-1)
heparan sulfate N-deacetylase (rxn21942): H2O + Heparan-NAc-Glc <=> Acetate + HEPARIN-GLUCOSAMINE. EC 3.1.1.-; MetaCyc RXN-11557; not balanced as written (MI:C:56/H:85/N:3/O:47/R:1|CI:-1); obsolete duplicate of rxn21941
RXN-12087.c (rxn22381): H2O + Vinyl acetate <=> Formate + H+ + 2-Propen-1-ol. EC 3.1.1.-; dG'0 -1.8 +/- 0.6 kcal/mol (eQuilibrator); MetaCyc RXN-12087
D-xylonolactonase (rxn22685): H2O + D-Xylonolactone => H+ + D-xylonate. EC 3.1.1.-, 3.1.1.M11; dG'0 -4.5 +/- 0.6 kcal/mol (eQuilibrator); MetaCyc RXN-12246; Rhea 59328, 59329, 59330, 59331
RXN-12433.c (rxn22901): H2O + 1-3-Diacylglycerols <=> Fatty-Acids + Monoacylglycerols. EC 3.1.1.-; MetaCyc RXN-12433; not balanced as written (CPDFORMERROR)
RXN-12434.c (rxn22902): H2O + 1,2-Diacyl-sn-glycerol <=> Fatty-Acids + Monoacylglycerols. EC 3.1.1.-; MetaCyc RXN-12434; not balanced as written (CPDFORMERROR)
RXN-12437.c (rxn22905): H2O + CPD-409 <=> Glycerol + Fatty-Acids. EC 3.1.1.-; MetaCyc RXN-12437, RXN-7952
RXN-12438.c (rxn22906): H2O + 2-Acylglycero-Phosphocholines <=> Lecithin + Fatty-Acids. EC 3.1.1.-; MetaCyc RXN-12438; not balanced as written (MI:C:2/H:-2/O:2/R:2)
2-protocatechuoylphloroglucinolcarboxylate esterase (rxn22974): H2O + 2-Protocatechoylphloroglucinolcarboxylate => H+ + Protocatechuate + 2,4,6-trihydroxybenzene carboxylic acid. EC 3.1.1.-; dG'0 -11.8 +/- 0.8 kcal/mol (eQuilibrator); MetaCyc RXN-12531
2-protocatechuoylphloroglucinolcarboxylate esterase (rxn22975): H2O + 2-Protocatechoylphloroglucinolcarboxylate => H+ + Protocatechuate + 2,4,6-trihydroxybenzene carboxylic acid. EC 3.1.1.-; dG'0 -11.8 +/- 0.8 kcal/mol (eQuilibrator); MetaCyc RXN-12531; obsolete duplicate of rxn22974
4-hydroxyphenylacetate hydrolase (rxn23405): H2O + 4-Hydroxyphenylacetate <=> Acetate + Quinol. EC 3.1.1.-, 3.1.1.2; dG'0 2.2 +/- 0.6 kcal/mol (eQuilibrator); KEGG R06893; MetaCyc RXN-13126; also called 4-hydroxyphenylacetate esterase; aryl-ester hydrolase; obsolete duplicate of rxn04702
2-oxo-3-(5-oxofuran-2-ylidene)propanoate lactonase (rxn23628): H2O + 2-oxo-3-(5-oxofuran-2-ylidene)propanoate <=> H+ + Maleylpyruvate. EC 3.1.1.-, 3.1.1.91; KEGG R10135; MetaCyc RXN-13371; Rhea 33967, 33968, 33969, 33970; also called 2-oxo-3-(5-oxofuran-2-ylidene)propanoate lactonohydrolase
cocaine methylesterase (rxn23665): H2O + Cocaine <=> H+ + Methanol + Benzoylecgonine. EC 3.1.1.-; MetaCyc RXN-13424
RXN-1602.c (rxn23711): H2O + Diacylglycerides <=> CPD-409 + Fatty-Acids. EC 3.1.1.-; MetaCyc RXN-1602; not balanced as written (MI:C:2/H:1/O:2/R:-1)
RXN-8409.c (rxn24904): H2O + PROTEIN-C-TERMINAL-S-FARNESYL-L-CYSTEINE <=> H+ + Methanol + PROTEIN-C-TERMINAL-S-ETC-CYSTEINE. EC 3.1.1.-; MetaCyc RXN-8409
RXN0-6938.c (rxn26460): H2O + ferric enterobactin <=> H+ + ferric 2,3-dihydroxybenzoylserine. EC 3.1.1.v; MetaCyc RXN0-6938; Rhea 59256, 59257, 59258, 59259
MCPTAP-RXN.c (rxn27988): H2O + TAP-GLUME <=> Methanol + TAP-GLU. EC 3.1.1.-; not balanced as written (CPDFORMERROR)
MCPTAR-RXN.c (rxn27989): H2O + TAR-GLUME <=> Methanol + TAR-GLU. EC 3.1.1.-; not balanced as written (CPDFORMERROR)
MCPTRG-RXN.c (rxn27990): H2O + TRG-GLUME <=> Methanol + TRG-GLU. EC 3.1.1.-; not balanced as written (CPDFORMERROR)
MCPTSR-RXN.c (rxn27991): H2O + TSR-GLUME <=> Methanol + TSR-GLU. EC 3.1.1.-; not balanced as written (CPDFORMERROR)
RXN-8409 (rxn32661): H2O + Protein C-terminal S-farnesyl-L-cysteine methyl ester <=> H+ + Methanol + Protein C-terminal S-farnesyl-L-cysteine. EC 3.1.1.-; KEGG R09846; also called prenylcycteine methylesterase; obsolete duplicate of rxn16687
methyl-acetate acetylhydrolase (rxn40444): H2O + Devoton => Acetate + H+ + Methanol. EC 3.1.1.M3; KEGG R10705; MetaCyc RXN-17572; Rhea 60440, 60441, 60442, 60443
3,4,15-triacetylnivalenol 3-esterase (rxn40513): H2O + 3,4,15-triacetyl-nivalenol <=> Acetate + H+ + 4,15-diacetylnivalenol. EC 3.1.1.-; MetaCyc RXN-17053
unnamed reaction (rxn40993): H2O + Ethyl acetate => Acetate + H+ + Ethanol. EC 3.1.1.M4; MetaCyc RXN-17577; Rhea 58148, 58149, 58150, 58151
unnamed reaction (rxn41104): H2O + 3''-O-acetyl-ADP-ribose => Acetate + H+ + ADPribose. EC 3.1.1.y; dG'0 -8.8 +/- 0.6 kcal/mol (eQuilibrator); MetaCyc RXN-19911; Rhea 59244, 59245, 59246, 59247
unnamed reaction (rxn42483): Pedunculagin <=> D-Glucose + 3 H+ + 2 Ellagic acid. EC 3.1.1.M1; MetaCyc RXN-16522
unnamed reaction (rxn43594): H2O + L-arabino-1,4-lactone 5-phosphate => H+ + 5-phospho-L-arabinate. EC 3.1.1.w; dG'0 -6.7 +/- 0.6 kcal/mol (eQuilibrator); MetaCyc RXN-19754; Rhea 52648, 52649, 52650, 52651
unnamed reaction (rxn46455): H2O + 3-O-aceylpapaveroxine => Acetate + H+ + narcotine hemiacetal. EC 3.1.1.x; MetaCyc RXN-13811; Rhea 57400, 57401, 57402, 57403
cocaine benzoylhydrolase (rxn04559): H2O + Cocaine => H+ + Benzoate + Methyl ecgonine. EC 3.1.1.1, 3.1.1.84; dG'0 -7.2 +/- 0.6 kcal/mol (eQuilibrator); KEGG R06728; MetaCyc RXN-11192; Rhea 27506, 27507, 27508, 27509; also called CocE; cocaine esterase; hCE-2; hCE2
Carboxylic-ester hydrolase (rxn05878): H2O + Carboxylic ester <=> Carboxylic acid + Alcohol. EC 3.1.1.1; KEGG R00630
capecitabine hydrolase (rxn11748): Capecitabine => 5'-Deoxy-5-fluorocytidine. EC 3.1.1.1; not balanced as written (MI:C:-6/H:-10/O:-2)
rxn11783 (rxn11783): Irinotecan => SN-38. EC 3.1.1.1; not balanced as written (MI:C:-11/H:-19/N:-2/O:-1|CI:-1)
rxn11786 (rxn11786): NPC => SN-38. EC 3.1.1.1; not balanced as written (MI:C:-6/H:-11/N:-2/O:-1|CI:-1)
Lidocaine amidohydrolase (rxn11828): H2O + Lidocaine <=> H+ + 2,6-DMA + N,N-Diethylglycine. EC 3.1.1.1; KEGG R08300
capecitabine hydrolase (rxn12023): H2O + Capecitabine => CO2 + 5'-Deoxy-5-fluorocytidine + 1-Pentanol. EC 3.1.1.1; KEGG R08220
R08255 (rxn12028): H2O + Irinotecan <=> H+ + SN-38 + 1,4'-Bipiperidine-1'-carboxylic acid. EC 3.1.1.1; KEGG R08255
R08258 (rxn12030): H2O + NPC <=> H+ + SN-38 + 4-Amino-1-piperidinecarboxylic acid. EC 3.1.1.1; KEGG R08258
Monoethylglycinexylidide amidohydrolase (rxn12033): H2O + Monoethylglycinexylidide <=> H+ + 2,6-DMA + N-Ethylglycine. EC 3.1.1.1; KEGG R08295
carboxyesterase (rxn19254): H2O + Carboxylic-esters <=> Alcohols + Carboxylates. EC 3.1.1.1; MetaCyc CARBOXYLESTERASE-RXN; also called B-esterase; ali-esterase; alpha-carboxylesterase; butyrate esterase
retinyl palmitate hydrolyase (rxn20776): H2O + Retinol palmitate <=> H+ + Palmitate + Retinols. EC 3.1.1.1; dG'0 3.6 +/- 0.0 kcal/mol (openTECR); MetaCyc RETINYL-PALMITATE-ESTERASE-RXN; Rhea 21508, 21509, 21510, 21511; also called retinyl ester hydrolase; retinyl palmitate hydrolase; retinyl-palmitate esterase; retinyl-palmitate palmitohydrolase
RXN-10711.c (rxn21076): H2O + IAA methyl ester <=> H+ + Methanol + Indoleacetate. EC 3.1.1.1; MetaCyc RXN-10711; Rhea 32919, 32920, 32921, 32922
RXN-10767.c (rxn21107): H2O + Methyl-Jasmonates <=> H+ + Methanol + Jasmonic-Acids. EC 3.1.1.1; MetaCyc RXN-10767
RXN-12252.c (rxn22711): H2O + 2-cyclohexene-1-carboxylic acid, 1-hydroxy-6-oxo-, (2-hydroxyphenyl)methyl ester => H+ + Saligenin + 6-hydroxy-2-cyclohexen-one-carboxylate. EC 3.1.1.1; dG'0 -5.7 +/- 0.6 kcal/mol (eQuilibrator); MetaCyc RXN-12252
RXN-12253.c (rxn22712): H2O + benzyl-6-hydroxy-2-cyclohexene-on-oyl => H+ + Phenylcarbinol + 6-hydroxy-2-cyclohexen-one-carboxylate. EC 3.1.1.1, 4.2.1.-; dG'0 -5.3 +/- 0.6 kcal/mol (eQuilibrator); MetaCyc RXN-12253
all-trans retinyl-ester hydrolase (rxn23012): H2O + All-trans-Retinyl-Esters <=> H+ + Retinol + Long-Chain-Fatty-Acids. EC 3.1.1.1; MetaCyc RXN-12575; not balanced as written (MI:C:12/H:24)
RXNQT-4366.c (rxn27089): H2O + Methyl salicylate <=> H+ + Methanol + SALC. EC 3.1.1.1; MetaCyc RXNQT-4366; Rhea 33611, 33612, 33613, 33614
RXN0A-10711 (rxn32527): H2O + IAA methyl ester <=> H+ + Methanol + Indoleacetate. EC 3.1.1.1; MetaCyc RXN-10711; Rhea 32919, 32920, 32921, 32922; obsolete duplicate of rxn21076, rxn38305, rxn38306
RXNQT-4366 (rxn33413): H2O + Methyl salicylate <=> H+ + Methanol + SALC. EC 3.1.1.1; MetaCyc RXNQT-4366; Rhea 33611, 33612, 33613, 33614; obsolete duplicate of rxn27089, rxn38704, rxn38705
lidocaine amidohydrolase (rxn34682): H2O + Lidocaine <=> H+ + 2,6-DMA + N,N-Diethylglycine. EC 3.1.1.1; KEGG R08300; obsolete duplicate of rxn11828
monoethylglycinexylidide amidohydrolase (rxn34685): H2O + Monoethylglycinexylidide <=> H+ + 2,6-DMA + N-Ethylglycine. EC 3.1.1.1; KEGG R08295; obsolete duplicate of rxn12033
CARBOXYLESTERASE-RXN.d (rxn38056): H2O + Carboxylic-esters <=> Alcohols + Carboxylates. EC 3.1.1.1; MetaCyc CARBOXYLESTERASE-RXN; also called B-esterase; ali-esterase; alpha-carboxylesterase; butyrate esterase; obsolete duplicate of rxn19254, rxn38057, rxn38058
CARBOXYLESTERASE-RXN.e (rxn38057): H2O + Carboxylic-esters <=> Alcohols + Carboxylates. EC 3.1.1.1; MetaCyc CARBOXYLESTERASE-RXN; also called B-esterase; ali-esterase; alpha-carboxylesterase; butyrate esterase; obsolete duplicate of rxn19254, rxn38056, rxn38058
CARBOXYLESTERASE-RXN.v (rxn38058): H2O + Carboxylic-esters <=> Alcohols + Carboxylates. EC 3.1.1.1; MetaCyc CARBOXYLESTERASE-RXN; also called B-esterase; ali-esterase; alpha-carboxylesterase; butyrate esterase; obsolete duplicate of rxn19254, rxn38056, rxn38057
RXN-10711.e (rxn38305): H2O + IAA methyl ester <=> H+ + Methanol + Indoleacetate. EC 3.1.1.1; MetaCyc RXN-10711; Rhea 32919, 32920, 32921, 32922; obsolete duplicate of rxn21076, rxn32527, rxn38306
RXN-10711.v (rxn38306): H2O + IAA methyl ester <=> H+ + Methanol + Indoleacetate. EC 3.1.1.1; MetaCyc RXN-10711; Rhea 32919, 32920, 32921, 32922; obsolete duplicate of rxn21076, rxn32527, rxn38305
RXN-10767.e (rxn38307): H2O + Methyl-Jasmonates <=> H+ + Methanol + Jasmonic-Acids. EC 3.1.1.1; MetaCyc RXN-10767; obsolete duplicate of rxn21107, rxn38308
RXN-10767.v (rxn38308): H2O + Methyl-Jasmonates <=> H+ + Methanol + Jasmonic-Acids. EC 3.1.1.1; MetaCyc RXN-10767; obsolete duplicate of rxn21107, rxn38307
RXNQT-4366.e (rxn38704): H2O + Methyl salicylate <=> H+ + Methanol + SALC. EC 3.1.1.1; MetaCyc RXNQT-4366; Rhea 33611, 33612, 33613, 33614; obsolete duplicate of rxn27089, rxn33413, rxn38705
RXNQT-4366.v (rxn38705): H2O + Methyl salicylate <=> H+ + Methanol + SALC. EC 3.1.1.1; MetaCyc RXNQT-4366; Rhea 33611, 33612, 33613, 33614; obsolete duplicate of rxn27089, rxn33413, rxn38704
unnamed reaction (rxn40507): H2O + Methyl jasmonate <=> H+ + Methanol + Jasmonate. EC 3.1.1.1; MetaCyc RXN-10767; Rhea 55372, 55373, 55374, 55375
phenyl acetate acetylhydrolase (rxn00924): H2O + PACT => Acetate + H+ + Phenol. EC 3.1.1.2; dG'0 -13.5 +/- 0.8 kcal/mol (eQuilibrator); KEGG R01241, R07342; MetaCyc RXN-20743; also called aryl-ester hydrolase
paraoxonase (rxn19201): H2O + Phenyl-Acetates <=> Acetate + H+ + Aryl-Alcohol. EC 3.1.1.2; MetaCyc ARYLESTERASE-RXN; also called A-esterase; aromatic esterase; aryl-ester hydrolase; arylesterase; not balanced as written (MI:C:-6/R:-4)
unnamed reaction (rxn48258): H2O + Phenyl-Acetates <=> Acetate + H+ + Phenols. EC 3.1.1.2; MetaCyc ARYLESTERASE-RXN; Rhea 17309, 17310, 17311, 17312
triacylglycerol acylhydrolase (rxn05990): H2O + Triglyceride <=> Carboxylic acid + 1,2-Diacyl-sn-glycerol. EC 3.1.1.3, 3.1.1.34, 3.1.1.79; KEGG R01369
1,2-diacyl-sn-glycerol acylhydrolase (rxn06217): H2O + 1,2-Diacyl-sn-glycerol <=> Carboxylic acid + Glyceride. EC 3.1.1.3, 3.1.1.79; KEGG R02687, R05209; also called Diacylglycerol acylhydrolase
1,2-Diacyl-sn-glycerol acylhydrolase (rxn06218): H2O + 1,2-Diacyl-sn-glycerol <=> Carboxylic acid + 2-Glyceride. EC 3.1.1.3; KEGG R02688
Triacylglycerol acylhydrolase (rxn15315): H2O + Triglyceride <=> Fatty acid + 1,2-Diacyl-sn-glycerol. EC 3.1.1.3; KEGG R02250
Diacylglycerol acylhydrolase (rxn15536): H2O + 1,2-Diacyl-sn-glycerol <=> Carboxylic acid + Glyceride. EC 3.1.1.3, 3.1.1.79; KEGG R02687, R05209; also called 1,2-diacyl-sn-glycerol acylhydrolase; obsolete duplicate of rxn06217
RXN-12086.c (rxn20048): H2O + Tributyrin => H+ + Butyrate + 1,2-dibutyrin. EC 3.1.1.3; MetaCyc RXN-12086, TRIACYLGLYCEROL-LIPASE-RXN; also called GA 56; GEH; HORMONE SENSITIVE LIPASE; Lipase
RXN-12579.c (rxn23016): H2O + Dietary-retinyl-esters <=> H+ + Retinol + Long-Chain-Fatty-Acids. EC 3.1.1.3; MetaCyc RXN-12579; not balanced as written (MI:C:12/H:24)
hormone-sensitive lipase (rxn24526): H2O + Triacylglycerols <=> H+ + Carboxylates + Diacylglycerides. EC 3.1.1.3, 3.1.1.79; MetaCyc RXN-7951, TRIACYLGLYCEROL-LIPASE-RXN; also called GA 56; GEH; HORMONE SENSITIVE LIPASE; HSL; not balanced as written (MI:C:-2/O:-2/R:1|CI:1)
tween-hydrolyzing esterase (rxn27384): H2O + Triacylglycerols <=> H+ + Carboxylates + Diacylglycerides. EC 3.1.1.3, 3.1.1.79; MetaCyc RXN-7951, TRIACYLGLYCEROL-LIPASE-RXN; also called GA 56; GEH; HORMONE SENSITIVE LIPASE; HSL; not balanced as written (MI:C:-2/O:-2/R:1|CI:1); obsolete duplicate of rxn24526, rxn29925, rxn38813
hepatic monoacylglycerol acyltransferase (rxn29925): H2O + Triacylglycerols <=> H+ + Carboxylates + Diacylglycerides. EC 3.1.1.3, 3.1.1.79; MetaCyc RXN-7951, TRIACYLGLYCEROL-LIPASE-RXN; also called GA 56; GEH; HORMONE SENSITIVE LIPASE; HSL; not balanced as written (MI:C:-2/O:-2/R:1|CI:1); obsolete duplicate of rxn24526, rxn27384, rxn38813
tween-hydrolyzing esterase (rxn37572): H2O + glycerol tripalmitate => H+ + Palmitate + 1,2-dipalmitoylglycerol. EC 3.1.1.3; MetaCyc TRIACYLGLYCEROL-LIPASE-RXN; also called GA 56; GEH; Meito MY 30; PPL
tween-hydrolyzing esterase (rxn37573): H2O + Tributyrin => H+ + Butyrate + 1,2-dibutyrin. EC 3.1.1.3; MetaCyc RXN-12086, TRIACYLGLYCEROL-LIPASE-RXN; also called GA 56; GEH; HORMONE SENSITIVE LIPASE; Lipase; obsolete duplicate of rxn20048, rxn37646, rxn38354
tween-hydrolyzing esterase (rxn37574): H2O + glycerol tripalmitate => H+ + Palmitate + 1,2-dipalmitoylglycerol. EC 3.1.1.3; MetaCyc TRIACYLGLYCEROL-LIPASE-RXN; also called GA 56; GEH; Meito MY 30; PPL; obsolete duplicate of rxn37572
hepatic monoacylglycerol acyltransferase (rxn37646): H2O + Tributyrin => H+ + Butyrate + 1,2-dibutyrin. EC 3.1.1.3; MetaCyc RXN-12086, TRIACYLGLYCEROL-LIPASE-RXN; also called GA 56; GEH; HORMONE SENSITIVE LIPASE; Lipase; obsolete duplicate of rxn20048, rxn37573, rxn38354
RXN-12086.e (rxn38354): H2O + Tributyrin => H+ + Butyrate + 1,2-dibutyrin. EC 3.1.1.3; MetaCyc RXN-12086, TRIACYLGLYCEROL-LIPASE-RXN; also called GA 56; GEH; HORMONE SENSITIVE LIPASE; Lipase; obsolete duplicate of rxn20048, rxn37573, rxn37646
glycerol ester hydrolase (rxn38813): H2O + Triacylglycerols <=> Carboxylates + Diacylglycerides. EC 3.1.1.3, 3.1.1.79; MetaCyc RXN-7951, TRIACYLGLYCEROL-LIPASE-RXN; also called GA 56; GEH; HORMONE SENSITIVE LIPASE; HSL; not balanced as written (MI:C:-2/H:-1/O:-2/R:1); obsolete duplicate of rxn24526, rxn27384, rxn29925
Phosphatidylcholine 2-acylhydrolase (rxn05965): H2O + Lecithin <=> Carboxylic acid + 2-Lysolecithin. EC 3.1.1.4; KEGG R01313
Phosphatidylcholine 2-acylhydrolase (rxn05967): H2O + Lecithin <=> Arachidonate + Lysophospholipid. EC 3.1.1.4; not balanced as written (MI:C:14/H:17/N:-1|CI:-2)
Phosphatidylethanolamine 2-acylhydrolase (rxn06088): H2O + Phosphatidylethanolamine <=> Carboxylic acid + L-2-Lysophosphatidylethanolamine. EC 3.1.1.4; KEGG R02053
Plasmenylcholine 2-acylhydrolase (rxn06312): H2O + Plasmenylcholine <=> 1-Alkenylglycerophosphocholine + Alkanate. EC 3.1.1.4
Phosphatidylcholine 2-acylhydrolase (rxn07180): H2O + Lecithin <=> Linoleate + 2-Lysolecithin. EC 3.1.1.4; KEGG R07064; not balanced as written (MI:C:17/H:30/R:-1|CI:-1)
Plasmenylethanolamine 2-acylhydrolase (rxn07256): H2O + Plasmenylethanolamine <=> Carboxylic acid + 1-Alkenylglycerophosphoethanolamine. EC 3.1.1.4; KEGG R07379
Plasmanylcholine 2-acylhydrolase (rxn07264): H2O + 1-Radyl-2-acyl-sn-glycero-3-phosphocholine <=> Carboxylic acid + 1-Alkyl-sn-glycero-3-phosphocholine. EC 3.1.1.4; KEGG R07387
R07859 (rxn07649): H2O + Lecithin <=> 2-Lysolecithin + Linolenate. EC 3.1.1.4; KEGG R07859; not balanced as written (MI:C:17/H:28/R:-1|CI:-1)
Phospholipase A2 (phosphatidate, n-C12:0) (periplasm) (rxn09144): H2O + 1,2-didodecanoyl-sn-glycerol 3-phosphate <=> 2 H+ + ddca + 1-dodecanoyl-sn-glycerol 3-phosphate. EC 3.1.1.4; BiGG PLIPA2A120pp; also called Phospholipase A2 (phosphatidate, n-C12:0)
Phospholipase A2 (phosphatidate, n-C14:0) (periplasm) (rxn09145): H2O + 1,2-ditetradecanoyl-sn-glycerol 3-phosphate <=> 2 H+ + Myristic acid + 1-tetradecanoyl-sn-glycerol 3-phosphate. EC 3.1.1.4; BiGG PLIPA2A140pp; also called Phospholipase A2 (phosphatidate, n-C14:0)
Phospholipase A2 (phosphatidate, n-C14:1) (periplasm) (rxn09146): H2O + 1,2-ditetradec-7-enoyl-sn-glycerol 3-phosphate <=> H+ + tetradecenoate + 1-tetradec-7-enoyl-sn-glycerol 3-phosphate. EC 3.1.1.4; BiGG PLIPA2A141pp; also called Phospholipase A2 (phosphatidate, n-C14:1)
Phospholipase A2 (phosphatidate, n-C16:0) (periplasm) (rxn09147): H2O + 1,2-dihexadecanoyl-sn-glycerol 3-phosphate <=> H+ + Palmitate + 1-hexadecanoyl-sn-glycerol 3-phosphate. EC 3.1.1.4; BiGG PLIPA2A160pp; also called Phospholipase A2 (phosphatidate, n-C16:0)
Phospholipase A2 (phosphatidate, n-C16:1) (periplasm) (rxn09148): H2O + 1,2-dihexadec-9-enoyl-sn-glycerol 3-phosphate <=> H+ + hexadecenoate + 1-hexadec-9-enoyl-sn-glycerol 3-phosphate. EC 3.1.1.4; BiGG PLIPA2A161pp; also called Phospholipase A2 (phosphatidate, n-C16:1)
Phospholipase A2 (phosphatidate, n-C18:0) (periplasm) (rxn09149): H2O + 1,2-dioctadecanoyl-sn-glycerol 3-phosphate <=> 2 H+ + ocdca + 1-octadecanoyl-sn-glycerol 3-phosphate. EC 3.1.1.4; BiGG PLIPA2A180pp; also called Phospholipase A2 (phosphatidate, n-C18:0)
Phospholipase A2 (phosphatidate, n-C18:1) (periplasm) (rxn09150): H2O + 1,2-dioctadec-11-enoyl-sn-glycerol 3-phosphate <=> H+ + octadecenoate + 1-octadec-11-enoyl-sn-glycerol 3-phosphate. EC 3.1.1.4; BiGG PLIPA2A181pp; also called Phospholipase A2 (phosphatidate, n-C18:1)
Phospholipase A2 (phosphatidylethanolamine, n-C12:0) (periplasm) (rxn09151): H2O + phosphatidylethanolamine didodecanoyl <=> H+ + ddca + 1-Acyl-sn-glycero-3-phosphoethanolamine dodecanoyl. EC 3.1.1.4; BiGG PLIPA2E120pp; also called Phospholipase A2 (phosphatidylethanolamine, n-C12:0)
Phospholipase A2 (phosphatidylethanolamine, n-C14:0) (periplasm) (rxn09152): H2O + phosphatidylethanolamine ditetradecanoyl <=> H+ + Myristic acid + 1-Acyl-sn-glycero-3-phosphoethanolamine tetradecanoyl. EC 3.1.1.4; BiGG PLIPA2E140pp; also called Phospholipase A2 (phosphatidylethanolamine, n-C14:0)
Phospholipase A2 (phosphatidylethanolamine, n-C14:1) (periplasm) (rxn09153): H2O + phosphatidylethanolamine ditetradec-7-enoyl <=> H+ + tetradecenoate + 1-Acyl-sn-glycero-3-phosphoethanolamine tetradec-7-enoyl. EC 3.1.1.4; BiGG PLIPA2E141pp; also called Phospholipase A2 (phosphatidylethanolamine, n-C14:1)
Phospholipase A2 (phosphatidylethanolamine, n-C16:0) (periplasm) (rxn09154): H2O + phosphatidylethanolamine dihexadecanoyl <=> H+ + Palmitate + 1-Acyl-sn-glycero-3-phosphoethanolamine hexadecanoyl. EC 3.1.1.4; BiGG PLIPA2E160pp; also called Phospholipase A2 (phosphatidylethanolamine, n-C16:0)
Phospholipase A2 (phosphatidylethanolamine, n-C16:1) (periplasm) (rxn09155): H2O + phosphatidylethanolamine dihexadec-9enoyl <=> H+ + hexadecenoate + 1-Acyl-sn-glycero-3-phosphoethanolamine hexadec-9-enoyl. EC 3.1.1.4; BiGG PLIPA2E161pp; also called Phospholipase A2 (phosphatidylethanolamine, n-C16:1)
Phospholipase A2 (phosphatidylethanolamine, n-C18:0) (periplasm) (rxn09156): H2O + phosphatidylethanolamine dioctadecanoyl <=> 3 H+ + ocdca + L-2-Lysophosphatidylethanolamine. EC 3.1.1.4; BiGG PLIPA2E180pp; also called Phospholipase A2 (phosphatidylethanolamine, n-C18:0); not balanced as written (MI:C:-17/H:-33/R:1|CI:2)
Phospholipase A2 (phosphatidylethanolamine, n-C18:1) (periplasm) (rxn09157): H2O + phosphatidylethanolamine dioctadec-11-enoyl <=> H+ + L-2-Lysophosphatidylethanolamine + octadecenoate. EC 3.1.1.4; BiGG PLIPA2E181pp; also called Phospholipase A2 (phosphatidylethanolamine, n-C18:1); not balanced as written (MI:C:-17/H:-33/R:1)
Phospholipase A2 (phosphatidylglycerol, n-C12:0) (periplasm) (rxn09158): H2O + Phosphatidylglycerol didodecanoyl <=> H+ + ddca + 1-Acyl-sn-glycero-3-phosphoglycerol dodecanoyl. EC 3.1.1.4; BiGG PLIPA2G120pp; also called Phospholipase A2 (phosphatidylglycerol, n-C12:0)
Phospholipase A2 (phosphatidylglycerol, n-C14:0) (periplasm) (rxn09159): H2O + Phosphatidylglycerol ditetradecanoyl <=> H+ + Myristic acid + 1-Acyl-sn-glycero-3-phosphoglycerol tetradecanoyl. EC 3.1.1.4; BiGG PLIPA2G140pp; also called Phospholipase A2 (phosphatidylglycerol, n-C14:0)
Phospholipase A2 (phosphatidylglycerol, n-C14:1) (periplasm) (rxn09160): H2O + Phosphatidylglycerol ditetradec-7-enoyl <=> H+ + tetradecenoate + 1-Acyl-sn-glycero-3-phosphoglycerol tetradec-7-enoyl. EC 3.1.1.4; BiGG PLIPA2G141pp; also called Phospholipase A2 (phosphatidylglycerol, n-C14:1)
Phospholipase A2 (phosphatidylglycerol, n-C16:0) (periplasm) (rxn09161): H2O + Phosphatidylglycerol dihexadecanoyl <=> H+ + Palmitate + 1-Acyl-sn-glycero-3-phosphoglycerol hexadecanoyl. EC 3.1.1.4; BiGG PLIPA2G160pp; also called Phospholipase A2 (phosphatidylglycerol, n-C16:0)
Phospholipase A2 (phosphatidylglycerol, n-C16:1) (periplasm) (rxn09162): H2O + Phosphatidylglycerol dihexadec-9-enoyl <=> H+ + hexadecenoate + 1-Acyl-sn-glycero-3-phosphoglycerol hexadec-9-enoyl. EC 3.1.1.4; BiGG PLIPA2G161pp; also called Phospholipase A2 (phosphatidylglycerol, n-C16:1)
Phospholipase A2 (phosphatidylglycerol, n-C18:0) (periplasm) (rxn09163): H2O + Phosphatidylglycerol dioctadecanoyl <=> H+ + ocdca + 1-Acyl-sn-glycero-3-phosphoglycerol octadecanoyl. EC 3.1.1.4; BiGG PLIPA2G180pp; also called Phospholipase A2 (phosphatidylglycerol, n-C18:0)
Phospholipase A2 (phosphatidylglycerol, n-C18:1) (periplasm) (rxn09164): H2O + Phosphatidylglycerol dioctadec-11-enoyl <=> H+ + octadecenoate + 1-Acyl-sn-glycero-3-phosphoglycerol octadec-11-enoyl. EC 3.1.1.4; BiGG PLIPA2G181pp; also called Phospholipase A2 (phosphatidylglycerol, n-C18:1)
Plasmenylcholine 2-acylhydrolase (rxn11977): H2O + Plasmenylcholine <=> Carboxylic acid + 1-Alkenylglycerophosphocholine. EC 3.1.1.4; KEGG R03107
Phosphatidylcholine 2-acylhydrolase (rxn13951): H2O + Lecithin <=> Arachidonate + 2-Lysolecithin. EC 3.1.1.4; KEGG R01317; not balanced as written (MI:C:19/H:30/R:-1|CI:-1)
Phosphatidylcholine 2-acylhydrolase (rxn15169): H2O + Lecithin <=> 2-Lysolecithin + Fatty acid. EC 3.1.1.4; KEGG R01315
phospholipase A (rxn20588): H2O + Lecithin <=> 2-Lysophosphatidylcholines + Fatty-Acids. EC 3.1.1.4; MetaCyc PHOSPHOLIPASE-A2-RXN; also called Lecithinase A; Phosphatidase; Phosphatidolipase; Phosphatidylcholine 2-acylhydrolase
phospholipase A (rxn20589): H2O + Lecithin <=> 2-Lysophosphatidylcholines + Fatty-Acids. EC 3.1.1.4; MetaCyc PHOSPHOLIPASE-A2-RXN; also called Lecithinase A; Phosphatidase; Phosphatidolipase; Phosphatidylcholine 2-acylhydrolase; obsolete duplicate of rxn20588, rxn37693
intracellular membrane-associated calcium-independent phospholipase A2 gamma (rxn23708): H2O + Lecithin <=> Linolenate + 2-Lysophosphatidylcholines. EC 3.1.1.4; MetaCyc RXN-1501; not balanced as written (MI:C:17/H:28/R:-1|CI:-1)
intracellular membrane-associated calcium-independent phospholipase A2 gamma (rxn23709): H2O + Lecithin <=> Linolenate + 2-Lysophosphatidylcholines. EC 3.1.1.4; MetaCyc RXN-1501; not balanced as written (MI:C:17/H:28/R:-1|CI:-1); obsolete duplicate of rxn23708
RXN0-6725.c (rxn26450): H2O + L-1-PHOSPHATIDYL-ETHANOLAMINE <=> 2-LYSOPHOSPHATIDYLETHANOLAMINES + Fatty-Acids. EC 3.1.1.4; MetaCyc RXN0-6725
RXN0-6725.e (rxn26451): H2O + L-1-PHOSPHATIDYL-ETHANOLAMINE <=> 2-LYSOPHOSPHATIDYLETHANOLAMINES + Fatty-Acids. EC 3.1.1.4; MetaCyc RXN0-6725; obsolete duplicate of rxn26450, rxn26452, rxn37817